Regulator: N-[5-[(2R)-2-methoxy-1-oxo-2-phenylethyl]-4,6-dihydro-1H-pyrrolo[3,4-c]pyrazol-3-yl]-4-(4-methyl-1-piperazinyl)benzamide
Type: chemical
Organism: Homo sapiens
Identifier: CHEBI:94490

Targets:
- N-[5-[(2R)-2-methoxy-1-oxo-2-phenylethyl]-4,6-dihydro-1H-pyrrolo[3,4-c]pyrazol-3-yl]-4-(4-methyl-1-piperazinyl)benzamide (chemical) down-regulates AURKA by chemical inhibition. Other
- N-[5-[(2R)-2-methoxy-1-oxo-2-phenylethyl]-4,6-dihydro-1H-pyrrolo[3,4-c]pyrazol-3-yl]-4-(4-methyl-1-piperazinyl)benzamide (chemical) down-regulates AURKB by chemical inhibition. Other
- N-[5-[(2R)-2-methoxy-1-oxo-2-phenylethyl]-4,6-dihydro-1H-pyrrolo[3,4-c]pyrazol-3-yl]-4-(4-methyl-1-piperazinyl)benzamide (chemical) down-regulates AURKC by chemical inhibition. Other